# The 4 TMS GlpM (GlpM) Family (TC 9.B.72)

Transporter Classification Database family. Class 9: Incompletely Characterized Transport Systems; subclass 9.B: Putative transport proteins. 16 transport systems.

9.B.72.1.1  109 aa, 3 or 4 TMS GlpM
  Example: GlpM of Pseudomonas aeruginosa (P52112) [Bacteria, Pseudomonadota]
  Protein: glpM (P52112) - Membrane protein GlpM - Pseudomonas aeruginosa (strain ATCC 15692 / DSM 22644 / CIP 104116 / JCM 14847 / LMG 12228 / 1C / PRS 101 / PAO1) - 3 TMS - Cell inner membrane / Multi-pass membrane protein
  PMIDs: 7642508, 10984043
  Pfam: PF06942

9.B.72.1.2  Inner membrane protein with 111 aas and 4 TMSs, YdgC
  Example: YdgC of E. coli
  Protein: ydgC (P0ACX0) - Inner membrane protein YdgC - Escherichia coli (strain K12) - 4 TMS - Cell inner membrane / Multi-pass membrane protein

9.B.72.1.3  Uncharacterized protein of 109 aas and 4 TMSs
  Example: UP of Mesorhizobium loti
  Protein: W9E343 - Putative membrane protein required for alginate biosynthesis - Mesorhizobium loti R7A - 4 TMS

9.B.72.1.4  Uncharacterized protein of 113 aas and 4 TMSs.
  Example: UP of Methanoregula boonei
  Protein: A7I9Y9 - Uncharacterized protein - Methanoregula boonei (strain 6A8) - 4 TMS

9.B.72.1.5  GlpM homologue of 117 aas and 4 TMSs
  Example: GlpM of Desulfohalobium retbaense
  Protein: C8X5R1 - GlpM protein - Desulfohalobium retbaense (strain DSM 5692) - 4 TMS

9.B.72.1.6  Uncharacterized protein of 116 aas and 4 TMSs
  Example: UP of Asticcacaulis benevestitus
  Protein: V4NQP3 - Uncharacterized protein - Asticcacaulis benevestitus DSM 16100 = ATCC BAA-896 - 4 TMS

9.B.72.1.7  GlpM homologue of 109 aas and 4 TMSs
  Example: GlpM of Bacillus sonorensis
  Protein: M5P071 - Uncharacterized protein - Bacillus sonorensis L12 - 4 TMS

9.B.72.1.8  Uncharacterized protein of 110 aas and 4 TMSs
  Example: UP of Alicyclobacillus acidoterrestris
  Protein: T0CTZ0 - Uncharacterized protein - Alicyclobacillus acidoterrestris ATCC 49025 - 4 TMS

9.B.72.1.9  Uncharacterized protein of 114 aas and 4 TMSs
  Example: UP of Candidatus Jettenia caeni
  Protein: I3INL9 - Uncharacterized protein - Candidatus Jettenia caeni - 4 TMS

9.B.72.1.10  Uncharacterized protein of 140 aas and 4 TMSs.
  Example: UP of Methanosarcina mazei
  Protein: M1QE73 - Uncharacterized protein - Methanosarcina mazei Tuc01 - 4 TMS

9.B.72.1.1109  aa, 3 or 4 TMS GlpMProteobacteriaGlpM of Pseudomonas aeruginosa (P52112)

9.B.72.2.1  Uncharacterized protein of 266 aas and 9 TMSs
  Example: UP of Thalassolituus oleivorans
  Protein: W8FYS5 - Uncharacterized protein - Thalassolituus oleivorans R6-15 - 9 TMS

9.B.72.2.2  Uncharacterized protein of 241 aas and 8 TMSs.
  Example: UP of Dyadobacter fermentans
  Protein: C6W3S2 - Uncharacterized protein - Dyadobacter fermentans (strain ATCC 700827 / DSM 18053 / NS114) - 8 TMS

9.B.72.2.3  Uncharacterized protein of 269 aas and 9 TMSs
  Example: UP of Methylobacterium nodulans
  Protein: B8ILJ3 - Uncharacterized protein - Methylobacterium nodulans (strain ORS2060 / LMG 21967) - 9 TMS

9.B.72.2.4  Uncharacterized protein of 269 aas and 9 TMSs.
  Example: UP of Thermoplasmatales archaeon
  Protein: N6VPW2 - Uncharacterized protein - Thermoplasmatales archaeon SCGC AB-539-C06 - 9 TMS

9.B.72.2.5  Uncharacterized protein of 267 aas and 9 TMSs
  Example: UP of Winogradskyella psychrotolerans
  Protein: S7VW80 - Uncharacterized protein - Winogradskyella psychrotolerans RS-3 - 9 TMS